hsa-miR-5011-3p
Homo sapiens, miRTarBase

Content: experimentally tested microRNA to target interactions; genes are those of the organism named

Weak evidence from HITS-CLIP, PMID 19536157 (3):
PCTP SNED1 WDR82P1

Weak evidence from HITS-CLIP, PMID 23313552 (3):
- CDC50A (cell division cycle 50 P4-ATPase accessory subunit A)
- ETS1 (ETS proto-oncogene 1, transcription factor)
- RSBN1 (round spermatid basic protein 1)

Weak evidence from HITS-CLIP, PMID 23824327 (7):
DNAL1, FNIP2, MACC1, PHF7, PLXNA4, PTCD2, SLC7A2

Weak evidence from HITS-CLIP, PMID 27418678 (2):
- EOGT (EGF domain specific O-linked N-acetylglucosamine transferase)
- VCAN (versican)

Weak evidence from HITS-CLIP, PMID 28735896 (1):
DR1

Weak evidence from PAR-CLIP, PMID 20371350 (10):
- ALKBH5 (alkB homolog 5, RNA demethylase)
- CTDNEP1 (CTD nuclear envelope phosphatase 1)
- LIN28B (lin-28 RNA binding posttranscriptional regulator B)
- LPCAT3 (lysophosphatidylcholine acyltransferase 3)
- MPRIP (myosin phosphatase Rho interacting protein)
- NHS (NHS actin remodeling regulator)
- RASEF (RAS and EF-hand domain containing)
- RUNX3 (RUNX family transcription factor 3)
- YWHAQ (tyrosine 3-monooxygenase/tryptophan 5-monooxygenase activation protein theta)
- ZNF625 (zinc finger protein 625)

Weak evidence from PAR-CLIP, PMID 21572407 (4):
PURA, KLHL15, EPHA4, ZFP82

Weak evidence from PAR-CLIP, PMID 22012620 (5):
- ART4 (ADP-ribosyltransferase 4 (inactive) (Dombrock blood group))
- DHX33 (DEAH-box helicase 33)
- FOXN3 (forkhead box N3)
- HTR7 (5-hydroxytryptamine receptor 7)
- MYO10 (myosin X)

Weak evidence from PAR-CLIP, PMID 22100165 (3):
KARS1 CYP11B2 PDE3A

Weak evidence from PAR-CLIP, PMID 23446348 (5):
ZNF134, ZNF202, ZNF154, SLC7A14, NLGN4X

Weak evidence from PAR-CLIP, PMID 23592263 (9):
- EIF1 (eukaryotic translation initiation factor 1)
- CELF1 (CUGBP Elav-like family member 1)
- RESF1 (retroelement silencing factor 1)
- GPR157 (G protein-coupled receptor 157)
- LRG1 (leucine rich alpha-2-glycoprotein 1)
- EIF1AX (eukaryotic translation initiation factor 1A X-linked)
- CASP3 (caspase 3)
- SSBP2 (single stranded DNA binding protein 2)
- PCSK2 (proprotein convertase subtilisin/kexin type 2)

Weak evidence from PAR-CLIP, PMID 24398324 (1):
- HNRNPF (heterogeneous nuclear ribonucleoprotein F)

Weak evidence from PAR-CLIP, PMID 26701625 (2):
- PRR12 (proline rich 12)
- TMEM109 (transmembrane protein 109)
